MNXR178897: TRANS-RXNAVI-26524.ce.brachyexp.CPD-9397_CPD-9397

Reaction: PMF [side 1] + yersiniose A [side 1] = PMF [side 2] + yersiniose A [side 2]
Mass and charge balanced. Transport between compartments.
Compounds:
- PMF (MNXM01; mnx:PMF), H, charge 1, SMILES [H+]
- yersiniose A (MNXM89257; metacycM:CPD-9397), C8H16O5, charge 0, SMILES C[C@@H](O)[C@@]1(O)C[C@@H](O)[C@H](O)O[C@@H]1C

The same reaction in each source database:
- ModelSEED rxn29611 (TRANS-RXNAVI-26524.ce.brachyexp.CPD-9397_CPD-9397): H+ [outside] + (3,6-dideoxy-4-C-(1-hydroxyethyl)-D-xylo-hexose [outside] = H+ [inside] + (3,6-dideoxy-4-C-(1-hydroxyethyl)-D-xylo-hexose [inside]
